Relations of Homo sapiens PPP1R1C in Comparative Toxicogenomics Database, through Pathway Commons
This database curates links between chemicals and genes. Its gene-to-gene pairs are inferred by rule, often only because both genes are linked to the same chemical, so the cited papers may not show a direct effect.

PPP1R1C has its expression controlled by INS [PMID 28628672]; NOG [PMID 27188386]; PPARA [PMID 19710929].
PPP1R1C is affected by 3-isobutyl-1-methyl-7H-xanthine [PMID 28628672]; N(alpha)-methyl-L-tryptophan [PMID 31054353]; N-methyl-4-phenylpyridinium [PMID 24810058]; aflatoxin B1 [PMID 22100608]; benzo[a]pyrene [PMID 27901495]; bisphenol A [PMID 28628672]; calcitriol [PMID 16002434]; cisplatin [PMID 27392435]; copper(II) sulfate [PMID 19549813]; dexamethasone [PMID 28628672]; dorsomorphin [PMID 27188386]; doxorubicin [PMID 29803840]; formaldehyde [PMID 27664576]; indometacin [PMID 28628672]; methylmercury chloride [PMID 28001369]; mifepristone [PMID 17584828]; p-chloromercuribenzoic acid [PMID 26272509, 27188386]; paracetamol [PMID 29067470]; pirinixic acid [PMID 19710929]; silicon dioxide [PMID 25895662]; valproic acid [PMID 23179753, 24383497, 25192806, 28001369]; vorinostat [PMID 27188386].